yvlABCD
Bacillus subtilis 168, DBTBS 4.1

Genes
Genes Synonyms Direction Genome position Function COG ID
yvlA
- 3608447..3608773

 
yvlB
- 3607325..3608422 COG3595S
yvlC
- 3607123..3607320 COG1983KT
yvlD
- 3606762..3607121 COG1950S

Operon evidence: Genome analysis
Reference: Huang X, et al. (1999)

Promoters

Binding factor Regulation Location Absolute position Binding seq.(cis-element) Experimental evidence
AbrB Negative -79:-55 3608884..3608908 TTAAAATCCAATTTCCGTAAATCGG Qian Q, et al. (2002): RG FT
SigW Promoter -38:+5 3608825..3608867 GAATTTGAAACCTGAAGAGATTTTAAACGTATAAATAAGTAAA Huang X, et al. (1999): S1
Cao M, et al. (2002): AR

Terminator

Terminator sequence Absolute position Position from stop codon Free energy [kcal/mol] Downstream of
AAAAAGCTGCCCGCAAAGGCAGCTTTTTTACATGTGGT
     >>>>>>      <<<<<<
3606739..3606756
6..23
-11.9
yvlD
